Target: INTS13
Organism: Homo sapiens
Identifier: Q9NVM9
Protein name: Integrator complex subunit 13

Regulation collected from pathway and interaction resources:
- FOXP3 (Forkhead box protein P3) regulates transcription of INTS13 [HTRIdb; PMID 20554955]
- Binding partners, no direction known: INTS14 [HINT, IntAct; PMID 26496610, 32647223, 33548203, 38570683]; ZNF655 [HPRD, SPIKE; PMID 16189514, 17145710]

Intercellular roles and location: intracellular